# Map3k1 (mitogen-activated protein kinase kinase kinase 1)

Organism: Mus musculus
Source: UbiBrowser, known E3 ligase substrates

E3 family: RING

Substrates (5):
- Dtx1 (deltex 1, E3 ubiquitin ligase): PMID 22199232
- Fosl2 (fos-like antigen 2): PMID 22199232
- Jun (Jun proto-oncogene, AP-1 transcription factor subunit): PMID 22199232
- Mapk1 (mitogen-activated protein kinase 1): PMID 22199232
- Mapk3 (mitogen-activated protein kinase 3): PMID 22199232
